Pdpr (MGI:MGI:2442188)
Organism: Mus musculus
Type: Gene Ontology causal activity model

Other statements:
- Pdpr (located in mitochondrion) [PMID 18614015]